Pathway figure: Schematic illustration of albumin nanoparticles preparation and their targeted delivery to breast cancer cells and metastatic lymph node
Paper: Co-delivery of Cyclopamine and Doxorubicin Mediated by Bovine Serum Albumin Nanoparticles Reverses Doxorubicin Resistance in Breast Cancer by Down-regulating P-glycoprotein Expression. Yong-lin Lu, et al. J Cancer. 2019;10(10):2357-2368. PMC6584414, S1
Possible Homo sapiens genes, matched automatically to the figure's text: NPS, SMO, SPARC

Caption: Schematic illustration of albumin nanoparticles preparation and their targeted delivery to breast cancer cells and metastatic lymph node. (a). The synthesis process of BSA-CYC-DOX NPs and BSA NPs. (b). The dual-drug-loaded NPs were delivered to breast cancer via the active targeting mediated by BSA-binding proteins gp60 and SPARC. CYC increased DOX accumulation by inhibiting HH signaling pathway and reducing P-gp expression. BSA-CYC-DOX NPs were drained into the metastatic lymph node through lymphatic vessels and retained in macrophages.
